Organism: Synechococcus sp. (strain ATCC 27144 / PCC 6301 / SAUG 1402/1) (Anacystis nidulans)

Sub-pathway: UDP from UMP (UMPK route)
Step 1 of 1: Uridylate kinase, gene pyrH (syc1014_c), UniProt Q5N3B6, EC 2.7.4.22
  UMP + ATP = UDP + ADP [RHEA:24400]
  Regulation: Inhibited by UTP.
  Location: Cytoplasm
  Evidence for the pathway: by sequence model

Sub-pathway: CTP from UDP
Step 2 of 2: CTP synthase, gene pyrG (syc2140_d), UniProt Q5N040, EC 6.3.4.2
  UTP + L-glutamine + ATP + H2O = CTP + L-glutamate + ADP + phosphate + 2 H(+) [RHEA:26426]
  L-glutamine + H2O = L-glutamate + NH4(+) [RHEA:15889]
  UTP + NH4(+) + ATP = CTP + ADP + phosphate + 2 H(+) [RHEA:16597]
  Regulation: Allosterically activated by GTP, when glutamine is the substrate; GTP has no effect on the reaction when ammonia is the substrate. The allosteric effector GTP functions by stabilizing the protein conformation that binds the tetrahedral intermediate(s) formed during glutamine hydrolysis. Inhibited by the product CTP, via allosteric rather than competitive inhibition.
  Function: Catalyzes the ATP-dependent amination of UTP to CTP with either L-glutamine or ammonia as the source of nitrogen. Regulates intracellular CTP levels through interactions with the four ribonucleotide triphosphates.
  Evidence for the pathway: by sequence model

Pathway: CTP biosynthesis via de novo pathway (pyrimidine metabolism) in Synechococcus sp. (strain ATCC 27144 / PCC 6301 / SAUG 1402/1) (Anacystis nidulans).
